Reaction: ATP + epsilon-Fructoselysine <-> ADP + Fructoselysine 6-phosphate (SABIO-RK)
KEGG Reaction: R08124

Bacillus subtilis: fructoselysine 6-kinase (EC 2.7.1.218).
  - ATP + epsilon-Fructoselysine => ADP + Fructoselysine 6-phosphate; recombinant; pH 7.1, 30 °C; concentration(ATP) 0.001 M, kcat/Km(epsilon-Fructoselysine) 250 M^-1 s^-1, Km(epsilon-Fructoselysine) 0.014 M, Vmax 0.0001167 mol s^-1 g^-1, concentration(epsilon-Fructoselysine) 0.001 M, concentration(unknown compound) 0.0008 mg/ml
Escherichia coli: fructoselysine 6-kinase (EC 2.7.1.218).
  - ATP + epsilon-Fructoselysine => Fructoselysine 6-phosphate + ADP; recombinant; pH 7.1, 30 °C; kcat/Km(epsilon-Fructoselysine) 7.5e+05 M^-1 s^-1, concentration(unknown compound) 0.0008 mg/ml, concentration(epsilon-Fructoselysine) 0.001 M, concentration(ATP) 0.001 M, Km(epsilon-Fructoselysine) 2e-05 M, Vmax 0.0005 mol s^-1 g^-1
Also curated for: Bacillus subtilis EC 2.7.1.218 fructoselysine 6-kinase (PMID 15556630); Escherichia coli EC 2.7.1.218 fructoselysine 6-kinase (PMID 15556630).